EPN1 (Homo sapiens): relations recorded in Comparative Toxicogenomics Database
Pathway Commons computed the links between genes from records about chemicals. Many just mean that two genes share a chemical or a treatment in the cited papers.

EPN1 is affected by 2,2',4,4'-Tetrabromodiphenyl ether [PMID 31675489]; 2,4,6-tribromophenol [PMID 31675489]; 2,4-dibromophenyl 2,4,6-tribromophenyl ether [PMID 31675489]; 3,3',5,5'-tetrabromobisphenol A [PMID 31675489]; 4,4'-sulfonyldiphenol [PMID 34186270]; Arsenic [PMID 25304211]; CGP 52608 [PMID 28238834]; Delta(9)-tetrahydrocannabinol [PMID 29691375]; FR900359 [PMID 37730182]; aristolochic acid A [PMID 33212167]; benzatropine [PMID 34122009]; benzo[a]pyrene [PMID 27901495]; bisphenol A [PMID 30816183, 31675489, 33221593, 33670352, 34186270]; caffeine [PMID 35688186]; chloropicrin [PMID 26352163]; cisplatin [PMID 27594783]; decabromodiphenyl ether [PMID 31675489]; dicrotophos [PMID 28302478]; enzalutamide [PMID 30940724]; ivermectin [PMID 32959892]; ozone [PMID 35430440]; potassium dichromate [PMID 23718831].
EPN1 is in a complex with RORA.